A glycan

Properties:
Mass: 2883.7
Composition: (Gal)5 (GlcNAc)7 (LFuc)1 (Man)3

The glycan described above: (Gal)5 (GlcNAc)7 (LFuc)1 (Man)3
KEGG glycan G02657

Cross-references:
CCSD
GlyTouCan: G01613KN
JCGGDB: JCGG-STR009646
